# thiamine transport system substrate-binding protein
KEGG ortholog K02064
Symbol: thiB, tbpA

## Pathways
* ABC transporters (map02010)

## Genes in model organisms
* Escherichia coli K-12 MG1655: thiB
